Caption: Schema of the effects of fluoride on the central carbon metabolic pathway. Small arrows with metabolite names, significant increases (upward arrow) or reductions (downward arrow) in the levels of the named metabolites. See for an explanation of the metabolite abbreviations.
Paper: Metabolomic Studies of Oral Biofilm, Oral Cancer, and Beyond. Jumpei Washio, et al. Int J Mol Sci. 2016 Jun;17(6):870. PMC4926404, F2
Pathway figure: Schema of the effects of fluoride on the central carbon metabolic pathway
